Organism: Homo sapiens

Receptors in cell-cell communication lists:
NTRK1 (High affinity nerve growth factor receptor): listed by CellPhoneDB (via LIANA), LIANA consensus, NicheNet v1, NicheNet v2; predicted
MCC (Colorectal mutant cancer protein): listed by NicheNet v1, Qiao 2014; predicted
AMOT (Angiomotin): listed by NicheNet v1; predicted
CUL5 (Cullin-5): listed by NicheNet v1; predicted
FAS (Tumor necrosis factor receptor superfamily member 6): listed by NicheNet v1; predicted
LRP5 (Low-density lipoprotein receptor-related protein 5): listed by NicheNet v1; predicted
RACK1 (Small ribosomal subunit protein RACK1): listed by NicheNet v1; predicted
RRBP1 (Ribosome-binding protein 1): listed by NicheNet v1; predicted

Ligand: AIMP1
Protein name: Aminoacyl tRNA synthase complex-interacting multifunctional protein 1